withanolide D
Capra hircus, Comparative Toxicogenomics Database, MeSH C010376

Effects on cell and tissue processes:
- withanolide D results in increased negative regulation of cell population proliferation, in Granulosa Cells (PMID 30579997)
- withanolide D results in increased positive regulation of cell death, in Ovarian Follicle (PMID 30579997)
